Text mining of the figure suggests these Mus musculus genes: Ormdl3, Spt, mt-Co2

Caption: Scheme of the crosstalk of sphingolipid and eicosanoid metabolic pathways. The sphingolipid pathway is known to involve the SPT complex, which is negatively regulated by ORMDL family proteins. This pathway leads to the production of sphingosines and ceramides. The eicosanoid pathway involves PLA2 and 5-LO. When activated, PLA2 releases arachidonic acid (AA) from ER membranes, which is utilized by 5-LO and cyclooxygenases (COX) as a substrate for the production of precursors of leukotrienes and prostaglandins, respectively. The connection between eicosanoid and sphingolipid pathways is linked to the activity of their mediators. It has been shown that the nonvesicular C1P transfer regulates PLA2-dependent release of arachidonic acid () and that second messenger S1P induces expression of cyclooxygenase 2 (COX2) (). Data in this study indicate that ORMDL3 interacts with 5-LO and that 5-LO interacts with SPT complex subunits, SPTLC1 and SPTLC2. The functional consequences of the leukotriene and sphingolipid pathway crosstalk are shown (in orange) and involve 1) inhibitory role of ORMDL3 on the activity of 5-LO and eicosanoid production; 2) activatory role of SPTLC1 on 5-LO activity; 3) inhibitory effect of 5-LO on ceramide levels. Moreover, reduced SPTLC1 levels are followed by decreased expression of SPTLC2 and ORMDL3 (dashed lines). Sphingolipid synthesis inhibitors, myriocin and fumonisin B1, which block the activity of SPT complex and ceramide synthase, respectively, affect the release of AA from membranes and subsequently the formation of LTB4 or PGD2. These data are in line with the regulatory roles of ceramides on the PLA2 activity (, ). Thus, the crosstalk between eicosanoid and sphingolipid pathways seems to be mediated via metabolic mediators (ceramides, S1P, and C1P) and physical interaction of ORMDL-SPT complex and 5-LO.
Paper: Crosstalk between ORMDL3, serine palmitoyltransferase, and 5-lipoxygenase in the sphingolipid and eicosanoid metabolic pathways. Viktor Bugajev, et al. J Lipid Res. 2021;62:100121. PMC8527048, F7
Pathway figure: Crosstalk between ORMDL3, serine palmitoyltransferase, and 5-lipoxygenase in the sphingolipid and eicosanoid metabolic pathways
